A lipid-related gene of Homo sapiens (LIPID MAPS Proteome Database).

Summary: This gene encodes a member of the annexin family, a group of calcium-dependent phospholipid-binding proteins. Annexins have unique N-terminal domains and conserved C-terminal domains, which contain the calcium-dependent phospholipid-binding sites. The encoded protein is a 56-kD antigen recognized by sera from patients with various autoimmune diseases. Several transcript variants encoding two different isoforms have been identified. [provided by RefSeq, May 2013]
Function: Binds specifically to calcyclin in a calcium-dependent manner (By similarity). Required for midbody formation and completion of the terminal phase of cytokinesis. {ECO
Similarity: Belongs to the annexin family.
Similarity: Contains 4 annexin repeats.
Subcellular Location: Cytoplasm. Melanosome. Nucleus envelope. Nucleus, nucleoplasm. Cytoplasm, cytoskeleton, spindle. Note=Found throughout the nucleoplasm at interphase and during mitosis concentrates around the mitotic apparatus (By similarity). Elevation of intracellular calcium causes relocalization from the nucleoplasm to the nuclear envelope, with little effect on the cytoplasmic pool. Localization to the nuclear envelope is cell- cycle dependent.
Subunit: Interacts with S100A6 (By similarity). Interacts with PDCD6 in a calcium-dependent manner. Interacts with KIF23 during cytokinesis. {ECO
GO function: calcium-dependent phospholipid binding (IEA); calcium-dependent protein binding (IPI); calcium ion binding (IEA); MHC class II protein complex binding (IDA); phosphatidylethanolamine binding (IEA); poly(A) RNA binding (IDA); S100 protein binding (IPI)
GO process: cytokinesis, completion of separation (IMP); phagocytosis (IEP); response to calcium ion (IDA)
GO component: azurophil granule (IDA); cytoplasm (IDA); extracellular vesicular exosome (IDA); membrane (IDA); midbody (IDA); nuclear envelope (IDA); nucleoplasm (IDA); nucleus (IDA); phagocytic vesicle (IDA); specific granule (IDA); spindle (IDA)
Domains: Annexin; Annexin repeat, conserved site; Annexin, type XI; Annexin_repeat

Name of this entry: ANXA11, annexin A11 (Homo sapiens).